Organism: Mus musculus
Source: CORUM 5.0

Subunits:
1. Becn1
2. Myd88
3. Ticam1

Complex: Becn1-Myd88-Ticam1 complex